tRNA (cytosine-5-)-methyltransferase NCL1 (NCL1, YBL024W, UniProt P38205); also called Multisite-specific tRNA:m5C-methyltransferase, tRNA methyltransferase 4

Organism: Saccharomyces cerevisiae S288C
EC: 2.1.1.202
Location: Nucleus, nucleolus
General function: Involved in RNA binding
Specific function: Methylates cytosine to m5C at several positions in different tRNAs and pre-tRNAs containing intron. Able to modify tRNAs at all four positions (34, 40, 48 and 49) at which m5C has been found in tRNAs. May be involved in ribosome biogenesis as its disruption leads to increased sensitivity to the antibiotic paromomycin

Metabolites:
S-Adenosylhomocysteine; S-Adenosylmethionine

Gene Ontology:
Function: transferase activity; transferase activity, transferring one-carbon groups; methyltransferase activity; binding; nucleic acid binding; RNA binding; catalytic activity

References:
PMID 7725803, PMID 7813418, PMID 9767141, PMID 10445884, PMID 14562106, PMID 17563356, PMID 18407956